Ephrin type-A receptor 3 (gene EPHA3, UniProt P29320, HMDBP01368, locus 3p11.2); also called EK4, EPH-like kinase 4, HEK, Tyrosine-protein kinase TYRO4, Tyrosine-protein kinase receptor ETK1, hEK4

Organism: Homo sapiens
Type: enzyme
EC: 2.7.10.1
Location: Isoform 2:Secreted
General function: Involved in ephrin receptor activity
Specific function: Receptor for members of the ephrin-A family. Binds to ephrin-A2, -A3, -A4 and -A5. Could play a role in lymphoid function
Domains: SAM_2 (PF07647), Pkinase_Tyr (PF07714), Ephrin_lbd (PF01404), fn3 (PF00041), GCC2_GCC3 (PF07699)

Associated metabolites:
Adenosine triphosphate; ADP

Gene Ontology:
Component: integral to plasma membrane; integral to membrane; intrinsic to membrane; membrane part; cell part; membrane
Function: catalytic activity; ephrin receptor activity; transmembrane receptor protein tyrosine kinase activity; protein tyrosine kinase activity; protein kinase activity; adenyl ribonucleotide binding; nucleoside binding; kinase activity; purine nucleoside binding; transferase activity, transferring phosphorus-containing groups; transferase activity; adenyl nucleotide binding; atp binding; protein binding; binding
Process: phosphorylation; transmembrane receptor protein tyrosine kinase signaling pathway; enzyme linked receptor protein signaling pathway; metabolic process; protein amino acid phosphorylation; cell surface receptor linked signaling pathway; signaling pathway; signaling; phosphate metabolic process; phosphorus metabolic process; cellular metabolic process

References:
PMID 18083107, PMID 16959974, PMID 14759258, PMID 17344846, PMID 17192257, PMID 1311845, PMID 10987298, PMID 1737782